# rfaH

Organism: Escherichia coli K-12 MG1655
Source: RegulonDB 14.5
Location: 4024333-4024821, reverse strand
Promoter sequences: the transcription start is the capital letter

Genes in order:
1. rfaH (b3842): transcription antiterminator RfaH

Transcription units:
- rfaH; activated by Nac. Weak evidence, PMID 33329496.
